Increase, Oxidative Stress leads to Damaging, Red blood cells; hemolysis
Key event relationship 3325, AOP-Wiki
Upstream event: Increase, Oxidative Stress
Downstream event: Damaging, Red blood cells; hemolysis

Part of:
- Oxidation of iron in hemoglobin leading to hematotoxicity (AOP 31)